RPL21 (ribosomal protein L21)
Signalling relations curated in SPIKE. Organism: Homo sapiens.

- Member of: Ribosomal proteins (family); 60S ribosomal complex (complex)
- Interacts with: PSTPIP1 (IP) [PMID 17353931]; YWHAQ (IP) [PMID 17353931]; PIM2 (IP) [PMID 16169070, 16713569]; HNRNPA1 (IP) [PMID 16169070]; LYAR (IP) [PMID 17353931]; RTCA (IP) [PMID 17353931]; MAGEB2 (IP) [PMID 17353931]; GRB2 (Y2H) [PMID 17145710]; PA2G4 (Y2H) [PMID 17145710]; STAU1 (Y2H) [PMID 17145710]